Organism: Homo sapiens
Specific function: DNA-dependent RNA polymerase catalyzes the transcription of DNA into RNA using the four ribonucleoside triphosphates as substrates. Common component of RNA polymerases I, II and III which synthesize ribosomal RNA precursors, mRNA precursors and many functional non-coding RNAs, and a small RNAs, such as 5S rRNA and tRNAs, respectively.

Reactions
reaction R00435 (experimental data)
reaction R00441 (experimental data)
reaction R00442 (experimental data)
reaction R00443 (experimental data)

Pathways
Cytosolic DNA-sensing pathway (map04623); Epstein-Barr virus infection (map05169); Huntington disease (map05016); Purine metabolism (map00230); Pyrimidine metabolism (map00240); RNA polymerase (map03020)

Associated metabolites
Adenosine triphosphate; Pyrophosphate; Guanosine triphosphate; Cytidine triphosphate; Uridine triphosphate

Gene Ontology
Biological process: transcription elongation from RNA polymerase II promoter; regulation of transcription from RNA polymerase I promoter; transcription elongation from RNA polymerase III promoter; termination of RNA polymerase III transcription; transcription initiation from RNA polymerase I promoter; transcription elongation from RNA polymerase I promoter; termination of RNA polymerase I transcription; 7-methylguanosine mRNA capping; transcription-coupled nucleotide-excision repair; mRNA splicing, via spliceosome; positive regulation of viral transcription; transcription initiation from RNA polymerase II promoter; viral reproduction
Cellular component: nucleoplasm
Molecular function: DNA-directed RNA polymerase activity; DNA binding; zinc ion binding; metal ion binding

Protein: DNA-directed RNA polymerases I, II, and III subunit RPABC4 (gene POLR2K, UniProt P53803, HMDBP11914, locus 8q22.2); also called RNA polymerases I, II, and III subunit ABC4, ABC10-alpha, DNA-directed RNA polymerase II subunit K, RNA polymerase II 7.0 kDa subunit, RPB10alpha, RPB7.0